# FADDosome complex, TRAIL-R induced

Organism: Homo sapiens
Source: CORUM
Cell line: HeLa cells; HT-29 cells
Purification: coimmunoprecipitation
Reference: PMID 28212752

TRAIL-R stimulation promoted the assembly of the FADDosome to promote NF-kappaB activation and pro-inflammatory cytokine/chemokine production.

Subunits (3):
- CASP8 (caspase 8): Caspase-8
- FADD (Fas associated via death domain): FAS-associated death domain protein
- RIPK1 (receptor interacting serine/threonine kinase 1): Receptor-interacting serine/threonine-protein kinase 1

Synonyms: CASP8-FADD-CASP8 complex
Functions: cytokine production; canonical NF-kappaB signal transduction
